Class: protein

Ligands:
CW85319 (inhibitor, binding; pKd 5.2; human; PMID 37461816)

Target: axin 2
Family: β-catenin destruction complex proteins
Genes: human AXIN2; mouse Axin2; rat Axin2